SIK2
Type: protein
Organism: Homo sapiens
Identifier: Q9H0K1
Protein name: Serine/threonine-protein kinase SIK2

Curated causal relations that act on it:
1. SIK2 (Serine/threonine-protein kinase SIK2) up-regulates the activity of SIK2 by phosphorylation at Ser343 (RLKSHRSsFPVEQRL).
  Evidence (PMID 27478041; in vitro): SIK2 S358 Autophosphorylation Is a Marker of SIK2 Activity
2. STK11 (Serine/threonine-protein kinase STK11) up-regulates SIK2 by phosphorylation at Thr175 (KSGELLAtWCGSPPY).
  Evidence (PMID 14976552; Homo sapiens): A total of 12 human kinases (nuak1, nuak2, brsk1, brsk2, qik, qsk, sik, mark1, mark2, mark3, mark4 and melk) are related to ampk. Here we demonstrate that lkb1 can phosphorylate the t-loop of all the members of this subfamily, apart from melk, increasing their activity >50-fold.